Organism: Mus musculus
Source: miRTarBase
Content: experimentally tested microRNA to target interactions; genes are those of the organism named

Weak evidence from HITS-CLIP聽, PMID 24038734 (1):
- Wars1 (tryptophanyl-tRNA synthetase1)

microRNA: hsa-miR-4520-5p
